Pathway: glycolysis
Organism: Polynucleobacter asymbioticus (strain DSM 18221 / CIP 109841 / QLW-P1DMWA-1) (Polynucleobacter necessarius subsp. asymbioticus)

Class: Carbohydrate degradation

Sub-pathway: D-glyceraldehyde 3-phosphate from glycerone phosphate
Step 1 of 1: Triosephosphate isomerase, gene tpiA (Pnuc_1053), UniProt A4SXQ5, EC 5.3.1.1
  D-glyceraldehyde 3-phosphate = dihydroxyacetone phosphate [RHEA:18585]
  Location: Cytoplasm
  Evidence for the pathway: by sequence model

Sub-pathway: pyruvate from D-glyceraldehyde 3-phosphate
Step 3 of 5: 2,3-bisphosphoglycerate-dependent phosphoglycerate mutase, gene gpmA (Pnuc_1948), UniProt A4T096, EC 5.4.2.11
  (2R)-2-phosphoglycerate = (2R)-3-phosphoglycerate [RHEA:15901]
  Function: Catalyzes the interconversion of 2-phosphoglycerate and 3-phosphoglycerate.
  Evidence for the pathway: by sequence model
Step 4 of 5: Enolase, gene eno (Pnuc_0947), UniProt A4SXE9, EC 4.2.1.11
  (2R)-2-phosphoglycerate = phosphoenolpyruvate + H2O [RHEA:10164]
  Cofactors: Mg(2+)
  Location: Cytoplasm. Secreted. Cell surface
  Function: Catalyzes the reversible conversion of 2-phosphoglycerate (2-PG) into phosphoenolpyruvate (PEP). It is essential for the degradation of carbohydrates via glycolysis.
  Evidence for the pathway: by sequence model
